Organism: Bacillus subtilis (strain 168)

Member: 3-oxo-glucose-6-phosphate:glutamate aminotransferase, gene ntdA (BSU10550), UniProt O07566, EC 2.6.1.104
  3-dehydro-D-glucose 6-phosphate + L-glutamate = D-kanosamine 6-phosphate + 2-oxoglutarate [RHEA:37551] PMID:23586652
  Cofactors: pyridoxal 5'-phosphate
  Function: Involved in the biosynthesis of kanosamine (3-amino-3-deoxy-D-glucose), which is known to have antibiotic and antifungal properties, and to be a precursor of the antibiotic neotrehalosadiamine (3,3'-diamino-3,3'-dideoxy-alpha,beta-trehalose (NTD)). Catalyzes the reversible pyridoxal phosphate-dependent transamination of 3-dehydro-alpha-D-glucose 6-phosphate to form alpha-D-kanosamine-6-phosphate. It can only use alpha-anomer and glutamate is the only amino donor.
Member: Kanosamine-6-phosphate phosphatase, gene ntdB (BSU10540), UniProt O07565, EC 3.1.3.92
  D-kanosamine 6-phosphate + H2O = kanosamine + phosphate [RHEA:37555] PMID:23586652
  Cofactors: Mg(2+)
  Function: Involved in the biosynthesis of kanosamine (3-amino-3-deoxy-D-glucose), which is known to have antibiotic and antifungal properties, and to be a precursor of the antibiotic neotrehalosadiamine (3,3'-diamino-3,3'-dideoxy-alpha,beta-trehalose (NTD)). Catalyzes the dephosphorylation of kanosamine 6-phosphate to yield kanosamine. There is a trace amount of activity using glucosamine-6-phosphate.
Member: Glucose-6-phosphate 3-dehydrogenase, gene ntdC (BSU10530), UniProt O07564, EC 1.1.1.361
  D-glucose 6-phosphate + NAD(+) = 3-dehydro-D-glucose 6-phosphate + NADH + H(+) [RHEA:37547] PMID:23586652
  Function: Involved in the biosynthesis of kanosamine (3-amino-3-deoxy-D-glucose), which is known to have antibiotic and antifungal properties, and to be a precursor of the antibiotic neotrehalosadiamine (3,3'-diamino-3,3'-dideoxy-alpha,beta-trehalose (NTD)). Catalyzes the oxidation of glucose 6-phosphate to 3-oxo-D-glucose 6-phosphate. It can only use NAD.

Pathway: kanosamine biosynthesis (antibiotic biosynthesis) in Bacillus subtilis (strain 168).
